Thiols (cpd28262) in ModelSEED biochemistry

formula HRS, charge 0; SMILES *S

Synonyms: a mercaptan

MetaCyc Thiols

Formed in:
- H2O + Ubiquitin-C-terminal-thioesters <=> Thiols + Ubiquitins (rxn18073, EC 3.1.2.15)
- H2O + S-Substituted-L-Cysteines <=> NH3 + Pyruvate + Thiols (rxn19349, EC 4.4.1.13)
- DsrEFH-Complexes + Perthiols <=> DsrEFH-Persulfides + Thiols (rxn22252)
- H2O + Thioglucosides <=> Sugar + Thiols (rxn25945, EC 3.2.1.147)
- S-Substituted-L-Cysteines <=> Dehydroalanine + Thiols (rxn47189)
- L-Cysteine-Desulfurases + Perthiols <=> C15812 + Thiols (rxn48102)
Consumed in:
- Thiols <=> Perthiols (rxn22251)
- H2S2O3 + 2 Thiols <=> H+ + Sulfite + H2S + Disulfides (rxn24684, EC 2.8.1.3)
- S-Adenosyl-L-methionine + Thiols <=> S-Adenosyl-homocysteine + H+ + Methyl-thioethers (rxn27315, EC 2.1.1.9)
- 3-phosphoadenylylsulfate + Thiols <=> Adenosine 3-5-bisphosphate + H+ + S-Alkyl thiosulfate (rxn27316, EC 2.8.2.16)
- O2 + L-Cysteine-Desulfurases + 2 Thiols <=> H2O + 2 H+ + H2S + Disulfides + Protein-formylglycine (rxn44053, EC 1.8.3.7)